Hyperbiliverdinemia
KEGG disease H01936
Category: Inherited metabolic disorder

Hyperbiliverdinaemia (HBLVD) is a clinical sign that has been infrequently reported in cases of liver cirrhosis or liver carcinoma, usually indicating a poor long-term prognosis. Under physiological circumstances, the concentrations of biliverdin are much lower than those of bilirubin. However, in rare cases, impairment of the biliverdin/bilirubin pathway has been reported to result in green jaundice and a green discoloration of body fluids. It has been reported that hyperbiliverdinaemia is caused by a genetic defect in the BLVRA gene in conjunction with decompensated liver cirrhosis.

Genes
  BLVRA (biliverdin reductase A)

Pathways
  Porphyrin metabolism (hsa00860)

Classification
  Human diseases in ICD-11 classification > 05 Endocrine, nutritional or metabolic diseases > Metabolic disorders > Inborn errors of metabolism > 5C58  Inborn errors of porphyrin or heme metabolism

Cross-references
  ICD-11: 5C58.0Y
  OMIM: 614156

References
  Gafvels M et al. A novel mutation in the biliverdin reductase-A gene combined with liver cirrhosis results in hyperbiliverdinaemia (green jaundice). Liver Int 29:1116-24 (2009) doi:10.1111/j.1478-3231.2009.02029.x
  Nytofte NS et al. A homozygous nonsense mutation (c.214C->A) in the biliverdin reductase alpha gene (BLVRA) results in accumulation of biliverdin during episodes of cholestasis. J Med Genet 48:219-25 (2011) doi:10.1136/jmg.2009.074567
